# hsa-miR-6792-5p

Organism: Homo sapiens
Source: miRTarBase
Content: experimentally tested microRNA to target interactions; genes are those of the organism named

Weak evidence from HITS-CLIP, PMID 19536157 (4):
- DCAF17 (DDB1 and CUL4 associated factor 17)
- MYT1L (myelin transcription factor 1 like)
- PDS5A (PDS5 cohesin associated factor A)
- ZNF398 (zinc finger protein 398)

Weak evidence from HITS-CLIP, PMID 21572407 (1):
SLC25A27

Weak evidence from HITS-CLIP, PMID 23313552 (8):
- EDEM3 (ER degradation enhancing alpha-mannosidase like protein 3)
- INSIG1 (insulin induced gene 1)
- ITPRIP (inositol 1,4,5-trisphosphate receptor interacting protein)
- MCFD2 (multiple coagulation factor deficiency 2, ER cargo receptor complex subunit)
- MIDEAS (mitotic deacetylase associated SANT domain protein)
- NEGR1 (neuronal growth regulator 1)
- PARD3 (par-3 family cell polarity regulator)
- UTP18 (UTP18 small subunit processome component)

Weak evidence from HITS-CLIP, PMID 23824327 (14):
- ACO1 (aconitase 1)
- RABGAP1 (RAB GTPase activating protein 1)
- FSTL4 (follistatin like 4)
- GALNT6 (polypeptide N-acetylgalactosaminyltransferase 6)
- KLHL40 (kelch like family member 40)
- UNC93A (unc-93 homolog A)
- PAOX (polyamine oxidase)
- PRPF4 (pre-mRNA splicing tri-snRNP complex factor PRPF4)
- SLC16A1 (solute carrier family 16 member 1)
- SEC63 (SEC63 protein translocation regulator)
- TENT4B (terminal nucleotidyltransferase 4B)
- IP6K1 (inositol hexakisphosphate kinase 1)
- SPOP (speckle type BTB/POZ protein)
- MPV17L (MPV17 mitochondrial inner membrane protein like)

Weak evidence from HITS-CLIP, PMID 27418678 (4):
MAP3K2, MPHOSPH8, IFT56, RAB3IP

Weak evidence from PAR-CLIP, PMID 20371350 (5):
ATXN1, PHGDH, PM20D2, SESN3, TPD52

Weak evidence from PAR-CLIP, PMID 21572407 (15):
- B3GNT2 (UDP-GlcNAc:betaGal beta-1,3-N-acetylglucosaminyltransferase 2)
- TAF13 (TATA-box binding protein associated factor 13)
- SIGLEC14 (sialic acid binding Ig like lectin 14)
- ZNF275 (zinc finger protein 275)
- HOXC8 (homeobox C8)
- CLSPN (claspin)
- ZDHHC16 (zDHHC palmitoyltransferase 16)
- LIMS1 (LIM zinc finger domain containing 1)
- WARS2 (tryptophanyl tRNA synthetase 2, mitochondrial)
- RBM7 (RNA binding motif protein 7)
- EN2 (engrailed homeobox 2)
- PHC3 (polyhomeotic homolog 3)
- H2BC21 (H2B clustered histone 21)
- LRRFIP2 (LRR binding FLII interacting protein 2)
- CCND2 (cyclin D2)

Weak evidence from PAR-CLIP, PMID 22012620 (3):
- MYCN (MYCN proto-oncogene, bHLH transcription factor)
- TRIM71 (tripartite motif containing 71)
- GABRA5 (gamma-aminobutyric acid type A receptor subunit alpha5)

Weak evidence from PAR-CLIP, PMID 22100165 (2):
VAT1L, NAPEPLD

Weak evidence from PAR-CLIP, PMID 22291592 (3):
CHD1, PRDM6, IRF4

Weak evidence from PAR-CLIP, PMID 23446348 (11):
BIRC5, FEM1B, FERRY3, H1-4, HNRNPA0, JARID2, LAMTOR1, RARB, SRSF1, TBK1, USP42

Weak evidence from PAR-CLIP, PMID 23592263 (12):
AGPAT5 AMOTL1 B2M CPSF7 FSCN1 G3BP1 GNAL ITM2C KLF3 PXK SLC39A9 USP53

Weak evidence from PAR-CLIP, PMID 24398324 (10):
AGO2 ATG9A CEP55 E2F7 HSPA4L LRIG2 MORF4L1 NHS TSPYL1 ZBTB34

Weak evidence from PAR-CLIP, PMID 26701625 (5):
- TK1 (thymidine kinase 1)
- ISL2 (ISL LIM homeobox 2)
- SUPT4H1 (SPT4 homolog, DSIF elongation factor subunit)
- ARPP19 (cAMP regulated phosphoprotein 19)
- HIGD2A (HIG1 hypoxia inducible domain family member 2A)

Weak evidence from PAR-CLIP, PMID 27292025 (6):
- CD274 (CD274 molecule)
- CD47 (CD47 molecule)
- CALM2 (calmodulin 2)
- BCL2L11 (BCL2 like 11)
- PSENEN (presenilin enhancer, gamma-secretase subunit)
- PTP4A1 (protein tyrosine phosphatase 4A1)
